iECSE_1348: Alternate Carbon source
Organism: Escherichia coli SE11
4 reactions and 6 genes.

1. Raffinose hydrolase, EC 3.2.1.26
   H2O + Raffinose -> D-Fructose + Melibiose  (periplasm)
   Genes: ECSE_2660

2. D Galactosamine transport via PEPPyr  periplasm
   D Galactosamine [periplasm] + Phosphoenolpyruvate [cytosol] -> D Galactosamine 6 phosphate [cytosol] + Pyruvate [cytosol]
   Genes: ECSE_3420 and ECSE_3424 and ECSE_3425 and ECSE_3426

3. N Acetyl D Galactosamine 6 phosphate isomerase, EC 5.3.1.-
   D Galactosamine 6 phosphate + H2O -> Ammonium + D-Tagatose 6-phosphate  (cytosol)
   Genes: ECSE_3427

4. D Galactosamine 6 phosphate isomerase
   N Acetyl D galactosamine 6 phosphate + H2O -> D Galactosamine 6 phosphate + Ammonium  (cytosol)
   Genes: ECSE_3427